MNXR206658: reaction in the MetaNetX namespace

Reaction: 3-Hydroxyicos-11-enoyl-CoA + NADP(+) = 3-oxo-(11Z)-eicosenoyl-CoA + 5 H(+) + NADPH
Mass and charge balanced.

The same reaction in each source database:
- VMH RE3227C: h + Nicotinamide adenine dinucleotide phosphate - reduced + 3-oxo-11-cis-eicosenoyl-CoA => Nicotinamide adenine dinucleotide phosphate + 3(S)-hydroxy-11-cis-eicosenoyl-CoA
- VMH RE3227R: h + Nicotinamide adenine dinucleotide phosphate - reduced + 3-oxo-11-cis-eicosenoyl-CoA => Nicotinamide adenine dinucleotide phosphate + 3(S)-hydroxy-11-cis-eicosenoyl-CoA
